Reaction: Phosphatidylcholine (homo sapiens, C16:0, C16:0) [side 1] = Phosphatidylcholine (homo sapiens, C16:0, C16:0) [side 2]
Mass and charge balanced. Transport between compartments.
Compounds:
- Phosphatidylcholine (homo sapiens, C16:0, C16:0) (MNXM147266; biggM:pchol_hs_16_0_16_0)

The same reaction in each source database:
- BiGG: Phosphatidylcholine (homo sapiens, C16:0, C16:0) [model boundary] = Phosphatidylcholine (homo sapiens, C16:0, C16:0) [cytosol]

Names: Sink pchol hs 16 0 16 0(c)

Source identifiers: BiGG SK_pchol_hs_16_0_16_0_c
MetaNetX MNXR143374
